Reaction: N(4)-(N-acetyl-beta-D-glucosaminyl)-L-asparaginyl-[protein] (MNXM1090485) + UDP (MNXM1102128) = L-asparaginyl-[protein] (MNXM1090565) + UDP-N-acetyl-alpha-D-glucosamine (MNXM1104529)
Not balanced or not checked.
Compounds:
- N(4)-(N-acetyl-beta-D-glucosaminyl)-L-asparaginyl-[protein] (MNXM1090485; rheaG:12603)
- UDP (MNXM1102128; chebi:58223), C9H11N2O12P2, charge -3, SMILES O=C1C=CN([C@@H]2O[C@H](COP(=O)([O-])OP(=O)([O-])[O-])[C@@H](O)[C@H]2O)C(=O)N1
- L-asparaginyl-[protein] (MNXM1090565; rheaG:12804)
- UDP-N-acetyl-alpha-D-glucosamine (MNXM1104529; chebi:57705), C17H25N3O17P2, charge -2, SMILES CC(=O)N[C@H]1[C@@H](OP(=O)([O-])OP(=O)([O-])OC[C@H]2O[C@@H](N3C=CC(=O)NC3=O)[C@H](O)[C@@H]2O)O[C@H](CO)[C@@H](O)[C@@H]1O

The same reaction in each source database:
- Rhea: L-asparaginyl-[protein] + UDP-N-acetyl-alpha-D-glucosamine = N(4)-(N-acetyl-beta-D-glucosaminyl)-L-asparaginyl-[protein] + UDP + H(+)

Names: protein N-acetylglucosaminyltransferase
EC numbers: 2.4.1.94 (protein N-acetylglucosaminyltransferase)
Source identifiers: Rhea 16533
MetaNetX MNXR165811
